Organism: Pseudomonas aeruginosa PAO1
Location: Cytoplasmic

Protein: probable dinitrification protein NorD (PA0525); also called norD